Reactions and enzymes of one metabolic pathway
- ginsenosidase type III (EC 3.2.1.191); ginsenosidase type I (EC 3.2.1.193); beta-glucosidase (EC 3.2.1.21) [Homo sapiens GBA3; Escherichia coli K-12 bglX; Arabidopsis thaliana BGLU1, BGLU2, BGLU3, BGLU4, BGLU5, BGLU6, BGLU7, BGLU8, BGLU9, BGLU10, BGLU11, BGLU12]: ginsenoside 20(S)-Rg3 + H2O = ginsenoside 20(S)-Rh2 + D-glucopyranose
   note: natural substrates
   ids: MetaCyc RXN-11142; BRENDA BS409510,BS448600
Gene names in square brackets are Swiss-Prot proteins with that EC number.

Pathway: ginsenoside degradation III (MetaCyc pathway; reactions matched in BKMS-react)